(R)-N(6)-dihydrolipoyl-L-lysyl-[protein] (cpd42009) in ModelSEED biochemistry

Formed in:
- 2 S-Adenosyl-L-methionine + 4 H+ + 2 oxidized [2Fe-2S]-[ferredoxin] + [[Fe-S] cluster scaffold protein carrying a second [4Fe-4S](2+) cluster] + N(6)-octanoyl-L-lysyl-[protein] <=> 2 L-Methionine + 2 H2S + 2 5'-Deoxyadenosine + 4 Fe+3 + 2 reduced [2Fe-2S]-[ferredoxin] + (R)-N(6)-dihydrolipoyl-L-lysyl-[protein] + [[Fe-S] cluster scaffold protein] (rxn49078)
- Tetrahydrofolate + (R)-N(6)-(S(8)-aminomethyldihydrolipoyl)-L-lysyl-[protein] <=> NH3 + 5-10-Methylenetetrahydrofolate + (R)-N(6)-dihydrolipoyl-L-lysyl-[protein] (rxn49110)
Consumed in:
- NAD + (R)-N(6)-dihydrolipoyl-L-lysyl-[protein] <=> NADH + H+ + (R)-N(6)-lipoyl-L-lysyl-[protein] (rxn48948)
- Acetyl-CoA + (R)-N(6)-dihydrolipoyl-L-lysyl-[protein] <=> CoA + (R)-N(6)-(S(8)-acetyldihydrolipoyl)-L-lysyl-[protein] (rxn49113)
- Isobutyryl-CoA + (R)-N(6)-dihydrolipoyl-L-lysyl-[protein] <=> CoA + (R)-N(6)-(S(8)-2-methylpropanoyldihydrolipoyl)-L-lysyl-[protein] (rxn49233)